RHEA:43224: (24S)-hydroxycholesterol + 1-hexadecanoyl-2-(9Z,12Z-octadecadienoyl)-sn-glycero-3-phosphocholine = (24S)-hydroxycholesterol 3-linoleoate + 1-hexadecanoyl-sn-glycero-3-phosphocholine

Left side:
- (24S)-hydroxycholesterol [(24S)-24-hydroxycholesterol]: CHEBI:34310; formula C27H46O2, charge 0; SMILES CC(C)[C@@H](O)CC[C@@H](C)[C@H]1CC[C@H]2[C@@H]3CC=C4C[C@@H](O)CC[C@]4(C)[C@H]3CC[C@]12C
- 1-hexadecanoyl-2-(9Z,12Z-octadecadienoyl)-sn-glycero-3-phosphocholine: CHEBI:73002; formula C42H80NO8P, charge 0; SMILES CCCCC/C=C\C/C=C\CCCCCCCC(=O)O[C@H](COC(=O)CCCCCCCCCCCCCCC)COP(=O)([O-])OCC[N+](C)(C)C
Right side:
- (24S)-hydroxycholesterol 3-linoleoate [(24S)-24-hydroxycholesterol 3-linoleoate]: CHEBI:82875; formula C45H76O3, charge 0; SMILES CCCCC/C=C\C/C=C\CCCCCCCC(=O)O[C@H]1CC[C@@]2(C)C(=CC[C@H]3[C@@H]4CC[C@H]([C@H](C)CC[C@H](O)C(C)C)[C@@]4(C)CC[C@@H]32)C1
- 1-hexadecanoyl-sn-glycero-3-phosphocholine: CHEBI:72998; formula C24H50NO7P, charge 0; SMILES CCCCCCCCCCCCCCCC(=O)OC[C@@H](O)COP(=O)([O-])OCC[N+](C)(C)C
Reaction SMILES (left to right): [H][C@@]12C/C=C3/C[C@@H](O)CC[C@]3(C)[C@@]1([H])CC[C@@]1(C)[C@@]2([H])CC[C@]1([H])[C@H](C)CC[C@H](O)C(C)C.CCCCC/C=C\C/C=C\CCCCCCCC(=O)O[C@H](COC(=O)CCCCCCCCCCCCCCC)COP(=O)([O-])OCC[N+](C)(C)C>>[H][C@@]12C/C=C3/C[C@@H](OC(=O)CCCCCCC/C=C\C/C=C\CCCCC)CC[C@]3(C)[C@@]1([H])CC[C@@]1(C)[C@@]2([H])CC[C@]1([H])[C@H](C)CC[C@H](O)C(C)C.CCCCCCCCCCCCCCCC(=O)OC[C@@H](O)COP(=O)([O-])OCC[N+](C)(C)C
Status: approved, chemically balanced.

Enzymes curated in Swiss-Prot (5 proteins, 5 organisms):
- Homo sapiens (Human): LCAT, Phosphatidylcholine-sterol acyltransferase (P04180; physiological direction left-to-right; experimental; PMID:24620755)
- Mus musculus (Mouse): Lcat, Phosphatidylcholine-sterol acyltransferase (P16301; physiological direction left-to-right; by similarity)
- Oryctolagus cuniculus (Rabbit): LCAT, Phosphatidylcholine-sterol acyltransferase (P53761; physiological direction left-to-right; by similarity)
- Rattus norvegicus (Rat): Lcat, Phosphatidylcholine-sterol acyltransferase (P18424; physiological direction left-to-right; by similarity)
- Sus scrofa (Pig): LCAT, Phosphatidylcholine-sterol acyltransferase (P30930; physiological direction left-to-right; by similarity)

Literature: PMID:24620755
